Regulatory module: Module M17: cellular amino acid catabolic process
Species: Escherichia coli str. K-12 substr. MG1655
Database: Abasy Atlas
Enriched processes: cellular amino acid catabolic process (GO:0009063, q = 3.8e-02)
Method: natural decomposition of the regulatory network into locally independent modules

Genes:
- rspA: mannonate/altronate dehydratase
- rspB: predicted oxidoreductase, Zn-dependent and NAD(P)-binding
- rspR
